EC 2.3.1.114: 3,4-dichloroaniline N-malonyltransferase

Class: Transferases (EC 2.-.-.-) > Acyltransferases (EC 2.3.-.-) > Transferring groups other than amino-acyl groups (EC 2.3.1.-)
Reaction catalysed:
- 3,4-dichloroaniline + malonyl-CoA = N-(3,4-dichlorophenyl)malonamate + CoA
Rhea reactions: 3,4-dichloroaniline + malonyl-CoA = N-(3,4-dichlorophenyl)malonamate + CoA (RHEA:21060)
